MNXR134956: 3-Hydroxyoctodecanoyl-ACP:NADP+ oxidoreductase

Reaction: 3-Hydroxyoctodecanoyl-ACP (MNXM10035) + NADP(+) (MNXM5) = 3-Oxooctodecanoyl-ACP (MNXM10116) + NADPH (MNXM738702)
Not balanced or not checked.
EC numbers: 1.1.1.0

The same reaction in each source database:
- ModelSEED rxn05461 (3-Hydroxyoctodecanoyl-ACP:NADP+ oxidoreductase): NADPH + H+ + 3-Oxooctodecanoyl-ACP = NADP + 3-Hydroxyoctodecanoyl-ACP
